Data on one enzyme class from the literature (BRENDA)
Reaction: adenylyl sulfate + H2O = AMP + sulfate

Natural substrates and products:
- adenosine 5'-phosphosulfate + H2O -> AMP + SO42-; Comamonas terrigena, Bos taurus, Rattus norvegicus [White 1979, Stokes 1973b, Bayley-Wood 1969]
- ADP + H2O -> ?; Bos taurus [Rogers 1978]
- ATP + H2O -> ?; Bos taurus [Rogers 1978]
- diphosphate + H2O -> 2 phosphate; Bos taurus [Rogers 1978]
- FAD + H2O -> ?; Bos taurus [Rogers 1978]

Substrates and products:
- 3'-phosphoadenosine 5'-phosphosulphate + H2O -> adenosine 3',5'-diphosphate + SO42-; Bos taurus [Rogers 1978]
- adenosine 5'-phosphosulfate + H2O -> AMP + SO42-; Bos taurus [Rogers 1978, Stokes 1973a]
- bis(4-nitrophenyl)phosphate + H2O -> ?; Bos taurus [Rogers 1978]

Inhibitors (-):
- 5,5'-dithiobis(2-nitrobenzoate); Rattus norvegicus [Bayley-Wood 1969]
- adenosine; Bos taurus [Stokes 1973a]
- adenosine 2'-monophosphate; Bos taurus [Stokes 1973a]
- adenosine 3'-monophosphate; Bos taurus [Stokes 1973a]
- ADP; Bos taurus, Rattus norvegicus [Stokes 1973a, Bayley-Wood 1969]
- AMP; Bos taurus [Stokes 1973a]
- ATP; Comamonas terrigena, Bos taurus, Rattus norvegicus [White 1979, Stokes 1973a, Bayley-Wood 1969]
- Ca2+; Bos taurus [Stokes 1973a]
- CTP; Rattus norvegicus [Bayley-Wood 1969]
- Cu2+; Bos taurus [Stokes 1973a]
- diphosphate; Rattus norvegicus [Bayley-Wood 1969]
- ethoxy-formic anhydride; Bos taurus [Stokes 1973a]
- Fe2+; Bos taurus [Stokes 1973a]
- GTP; Bos taurus, Rattus norvegicus [Stokes 1973a, Bayley-Wood 1969]
- Hg2+; Bos taurus [Stokes 1973a]
- ITP; Bos taurus, Rattus norvegicus [Stokes 1973a, Bayley-Wood 1969]
- Mg2+; Bos taurus [Stokes 1973a]
- Mn2+; Bos taurus [Stokes 1973a]
- Ni2+; Bos taurus [Stokes 1973a]
- p-mercuribenzoate; Rattus norvegicus [Bayley-Wood 1969]
- Pb2+; Bos taurus [Stokes 1973a]
- phosphate; Rattus norvegicus [Bayley-Wood 1969]
- Rose bengal (photo-oxidation); Bos taurus [Stokes 1973a]
- UTP; Bos taurus [Stokes 1973a]

KM:
- 0.04 mM for adenosine 5'-phosphosulfate; Bos taurus [Rogers 1978]
- 0.05 mM for adenosine 5'-phosphosulfate; Rattus norvegicus [Bayley-Wood 1969]
- 0.14 mM for ATP; Bos taurus [Rogers 1978]
- 0.14 mM for phosphate; Bos taurus [Rogers 1978]
- 0.4 mM for bis(4-nitrophenyl)phosphate; Bos taurus [Rogers 1978]
- 0.95 mM for adenosine 5'-phosphosulfate; Bos taurus [Stokes 1973a]
- 9 mM for adenosine 5'-phosphosulfate; Comamonas terrigena [White 1979]

Specific activity:
- 0.014-0.049 µmol/min/mg (different substrates and concentrations); Comamonas terrigena [White 1979]
- 42.2 µmol/min/mg; Bos taurus [Rogers 1978]
- 6 µmol/min/mg; Bos taurus [Stokes 1973b]

Localisation:
- lysosome; Bos taurus, Rattus norvegicus [Rogers 1978, Stokes 1973b, Bayley-Wood 1969]

Source tissue:
- liver; Bos taurus, Rattus norvegicus [Rogers 1978, Stokes 1973a, Stokes 1973b, Bayley-Wood 1969]

Molecular weight:
- 53000 Da (SDS-PAGE); Bos taurus [Rogers 1978]
- 56000 Da (gel filtration); Bos taurus [Rogers 1978]
- 68000 Da (SDS-PAGE); Bos taurus [Stokes 1973b]
- 69000 Da (gel filtration); Bos taurus [Stokes 1973b]

pH optimum:
- 5-6 (ATP or phosphate as substrate); Bos taurus [Rogers 1978]
- 5.2; Rattus norvegicus [Bayley-Wood 1969]
- 5.4; Bos taurus [Stokes 1973a]
- 6 (adenosine 5'-phosphosulfate as substrate); Bos taurus [Rogers 1978]
- 7 (bis(4-nitrophenyl)phosphate as substrate); Bos taurus [Rogers 1978]
- 8.5; Comamonas terrigena [White 1979]

Temperature optimum:
- 37 °C; Rattus norvegicus [Bayley-Wood 1969]

pH stability:
- 8.5 (10-15% loss of activity above); Comamonas terrigena [White 1979]

Thermal stability:
- at pH 6.6 stable for several months; Rattus norvegicus [Bayley-Wood 1969]
- stable for 30 h; Bos taurus [Rogers 1978]
- stable for several months; Bos taurus [Rogers 1978]

Application:
- pharmacology (biological sulfation process); Bos taurus [Stokes 1973a]

Enzyme: EC 3.6.2.1: adenylylsulfatase.
Class: Hydrolases > Acting on acid anhydrides > In sulfonyl-containing anhydrides
Synonyms: adenosine 5'-phosphosulphate sulphotransferase, adenosine 5-phosphosulfate sulfohydrolase, APS sulfohydrolase, APSST
BRENDA pathways: non-pathway related; oxidative phosphorylation
MetaCyc pathways: (aminomethyl)phosphonate degradation; ATP biosynthesis; glyphosate degradation III
KEGG pathways: Biosynthesis of secondary metabolites; Purine metabolism; Sulfur metabolism
Protein:
- Comamonas terrigena, Bos taurus, Rattus norvegicus [White 1979, Rogers 1978, Stokes 1973a, Stokes 1973b, Bayley-Wood 1969]

References:
[White 1979] White, G.F.; Rowlands, M.G.; Dodgson, K.S.; Payne, W.J. Adenosine 5'-phosphosulphate sulphohydrolase activity in Comamonas terrigena (1979), FEMS Microbiol. Lett., 5, 267-271.
[Rogers 1978] Rogers, K.M.; White, G.F.; Dodgson, K.S. Purification and properties of bovine liver lysosomal adenosine 5'-phosphosulphate sulphohydrolase. A nonspecific enzyme with pyrophosphatase and phosphodiesterase activities (1978), Biochim. Biophys. Acta, 527, 70-85.
[Stokes 1973a] Stokes, A.M.; Denner, W.H.B.; Dodgson, K.S. Kinetic properties of the soluble adensoine 5'-phosphosulphate sulphohydrolase from bovine liver (1973), Biochim. Biophys. Acta, 315, 402-411.
[Stokes 1973b] Stokes, A.M.; Denner, W.H.B.; Rose, F.A.; Dodgson, K.S. Purification of a soluble adenosine 5'-phosphosulphate sulphohydrolase from bovine liver (1973), Biochim. Biophys. Acta, 302, 64-72.
[Bayley-Wood 1969] Bayley-Wood, R.; Dodgson, K.S.; Rose, F.A. A rat liver sulphohydrolase enzyme acting on adenylyl sulphate (1969), Biochem. J., 112, 257-258.